Microsomal glutathione S-transferase 2 (MGST2, UniProt Q99735)

Organism: Homo sapiens
EC: 2.5.1.18
Copies in the complex: 3

Function:
Can catalyze the production of LTC4 from LTA4 and reduced glutathione. Can catalyze the conjugation of 1-chloro-2,4-dinitrobenzene with reduced glutathione.

Reactions catalysed:
Aldophosphamide + Glutathione => 4-Glutathionyl cyclophosphamide + Water